Pathway figure: Apoptotic signaling during ER stress
Paper: Endoplasmic Reticulum Stress and Unfolded Protein Response in Breast Cancer: The Balance between Apoptosis and Autophagy and Its Role in Drug Resistance. Lorenza Sisinni, et al. Int J Mol Sci. 2019 Feb;20(4):857. PMC6412864, Figure 3
Candidate Homo sapiens genes, from OCR of the figure and alias matching: EIF2A, ATF4, TRAF2

Caption: Apoptotic signaling during ER stress. Prolonged or severe ER stress conditions induce apoptotic signaling through the activation of IRE1 and PERK pathways. Upon activation of the IRE1 pathway, IRE1 recruits TRAF2 and ASK1 on the ER membrane and this induces the apoptotic response upon modulation of the balance between proapoptotic and antiapoptotic genes. Furthermore, IRE1 digests specific miRNAs through its endoribonuclease domain (IRE1-dependent decay of mRNA, RIDD). PERK pathway activates ATF4, which in turn enhances the transcription of CHOP, a transcription factor responsible for the regulation of many proapoptotic genes (i.e., GADD34, ERO1, DR5, TRB3, Bcl-2 family genes). In this complex scenario, GADD34 and PP1 promote the dephosphorylation of eIF2α, leading to enhanced protein synthesis and the increase of protein load into the ER.
